MNXR136197: Teichoic acid (D-alanine substituted) export

Reaction: Prenol-45n teichoic acid-alanine substituted + Peptidoglycan polymer (n-1 subunits) = all-trans-undecaprenyl phosphate + glycerol teichoic acid (n=45), linked, D-ala substituted
Not balanced or not checked.
Compounds:
- Prenol-45n teichoic acid-alanine substituted (MNXM12741; seedM:cpd15663)
- Peptidoglycan polymer (n-1 subunits) (MNXM5258; seedM:cpd15666)
- all-trans-undecaprenyl phosphate (MNXM1371451; chebi:57654), C55H89O4P, charge -2, SMILES CC(C)=CCC/C(C)=C/CC/C(C)=C/CC/C(C)=C/CC/C(C)=C/CC/C(C)=C/CC/C(C)=C/CC/C(C)=C/CC/C(C)=C/CC/C(C)=C/CC/C(C)=C/COP(=O)([O-])[O-]
- glycerol teichoic acid (n=45), linked, D-ala substituted (MNXM8673; seedM:cpd15668)
EC numbers: 3.6.3.40 (Transferred entry: 7.5.2.4)

The same reaction in each source database:
- ModelSEED rxn10196 (Teichoic acid (D-alanine substituted) export): Prenol-45n teichoic acid-alanine substituted + Peptidoglycan polymer (n-1 subunits) = H+ + Undecaprenylphosphate + glycerol teichoic acid (n=45), linked, D-ala substituted
